MNXR97980: Ethanol reversible transport

Reaction: ethanol [side 1] = ethanol [side 2]
Mass and charge balanced. Transport between compartments.
Compounds:
- ethanol (MNXM1108092; chebi:16236), C2H6O, charge 0, SMILES CCO

The same reaction in each source database:
- BiGG ETOHt (Ethanol reversible transport): Ethanol [cytosol] = Ethanol [extracellular]
- BiGG ETOHtex (Ethanol transport via diffusion (extracellular to periplasm)): Ethanol [periplasm] = Ethanol [extracellular]
- BiGG ETOHth (Ethanol transport to chloroplast (diffusion)): Ethanol [chloroplast] = Ethanol [cytosol]
- BiGG ETOHtm (Ethanol transport to mitochondria diffusion): Ethanol [mitochondrion] = Ethanol [cytosol]
- BiGG ETOHtrpp (Ethanol reversible transport via diffusion (periplasm)): Ethanol [cytosol] = Ethanol [periplasm]
- BiGG ETOHtx (Ethanol transport via diffusion, glyoxysome): Ethanol [peroxisome] = Ethanol [cytosol]
- BiGG EX_etoh_e (Ethanol exchange): Ethanol [model boundary] = Ethanol [extracellular]
- MetaCyc TRANS-RXN0-546 (ethanol diffusion): ethanol [outside] <=> ethanol [inside]
- Rhea 35267: ethanol(in) = ethanol(out)
- ModelSEED rxn08428 (ethanol transport via diffusion (extracellular to periplasm); ETOHtex; EX_etoh_e; Passive diffusion of ethanol; Transport of ethanol; ethanol reversible transport; ethanol transport (diffusion); ethanol transport via diffusion; ethanol transport(diffusion); transport of ethanol (passive)): Ethanol [inside] = Ethanol [outside]
- ModelSEED rxn09683 (Transport of ethanol, extracellular; EX_etoh_e; Passive diffusion of ethanol; Transport of ethanol; U204; ethanol reversible transport; ethanol transport (diffusion); ethanol transport via diffusion; ethanol transport(diffusion); transport of ethanol (passive)): Ethanol [outside] = Ethanol [inside]
- ModelSEED rxn09764 (Transport of ethanol, mitochondrial; EX_etoh_e; Passive diffusion of ethanol; Transport of ethanol; U111; ethanol reversible transport; ethanol transport (diffusion); ethanol transport via diffusion; ethanol transport(diffusion); transport of ethanol (passive)): Ethanol [inside] = Ethanol [outside]
- ModelSEED rxn33481 (EX_etoh_e; Passive diffusion of ethanol; TR_met812_c_x; Transport of ethanol; ethanol reversible transport; ethanol transport (diffusion); ethanol transport via diffusion; ethanol transport(diffusion); transport of ethanol (passive)): Ethanol [inside] = Ethanol [outside]
- ModelSEED rxn34210 (ethanol transport to chloroplast (diffusion); EX_etoh_e; Passive diffusion of ethanol; R_ETOHth; Transport of ethanol; ethanol reversible transport; ethanol transport (diffusion); ethanol transport via diffusion; ethanol transport(diffusion); transport of ethanol (passive)): Ethanol [inside] = Ethanol [outside]
- VMH ETOHt: Ethanol [extracellular] => Ethanol [cytosol]
- VMH ETOHtex: Ethanol [extracellular] => Ethanol [periplasm]
- VMH ETOHtx: Ethanol [cytosol] => Ethanol [peroxisome]
